ANP/BNP and CNP bind cell surface receptors called NPR-A and NPR-B, respectively, which have an intracellular catalytic domain with guanylyl cyclase activity
Natriuretic peptides modulate ATP-sensitive K+ channels in rat ventricular cardiomyocytes. Dwaine S. Burley, et al. Basic Res Cardiol. 2014;109(2):402. PMC3951884, Fig. 8

ANP/BNP and CNP bind cell surface receptors called NPR-A and NPR-B, respectively, which have an intracellular catalytic domain with guanylyl cyclase activity. NPR-A and NPR-B agonism leads to the generation of cGMP and activation of PKG. PKG phosphorylates serine/threonine residues in sKATP causing inhibition. The effect of NPR-A and NPR-B agonism on sKATP activity is mimicked by the cGMP analog 8Br-cGMP. C-ANF binds a distinct receptor devoid of a guanylyl cyclase domain called NPR-C and through a proposed Gαi-PLC-PIP2-DAG mechanism, activates PKC. PKC phosphorylates serine/threonine residues in sKATP leading to channel opening and an increase in sKATP activity. The PI3K/Akt/NOS and NO/sGC/cGMP signaling pathways have been proposed to interplay with the natriuretic pathway, augmenting natriuretic peptide generated pools of cGMP. These pools could potentially be responsible for facilitating sKATP inhibition
